# nuclear factor of kappa light polypeptide gene enhancer in B-cells 2
KEGG ortholog K04469
Symbol: NFKB2

[Pathways]
MAPK signaling pathway (map04010)
NF-kappa B signaling pathway (map04064)
Osteoclast differentiation (map04380)
C-type lectin receptor signaling pathway (map04625)
Legionellosis (map05134)
Human T-cell leukemia virus 1 infection (map05166)
Epstein-Barr virus infection (map05169)
Pathways in cancer (map05200)
Viral carcinogenesis (map05203)
Breast cancer (map05224)

[Diseases]
Common variable immunodeficiency (H00088)

[Functional classification]
KEGG Orthology (KO) > Brite Hierarchies > Protein families: genetic information processing > Transcription factors
Transcription factors > Eukaryotic type > beta-Scaffold factors with minor groove contacts > RHR (Rel homology region) Rel/Ankyrin

[Genes in model organisms]
Homo sapiens (human): NFKB2
Mus musculus (house mouse): Nfkb2
Rattus norvegicus (rat): Nfkb2
Danio rerio (zebrafish): nfkb2

[References]
Schmid RM et al. Cloning of an NF-kappa B subunit which stimulates HIV transcription in synergy with p65. Nature 352:733-6 (1991) PMID:1876189
